Pathway figure: The Significance and Regulatory Mechanisms of Innate Immune Cells in the Development of Sepsis
Paper: The Significance and Regulatory Mechanisms of Innate Immune Cells in the Development of Sepsis. Ying-Yi Luan, et al. J Interferon Cytokine Res. 2014 Jan 1;34(1):2-15. PMC3887438, FIG. 3.

Caption: The immunoregulatory effect of immune cells in different phases of sepsis. (A) In the early phase of sepsis, macrophages, DCs, T lymphocytes, Tregs, and NKT cells play pivotal roles in the maintenance of peripheral homeostasis and regulation of inflammatory response by releasing various pro-inflammatory cytokines, including TNF-α and INF-γ. NKT cells also possess cytotoxic effector activity via Fas/Fas ligand and perforin pathway. (B) In the later phase of sepsis, inhibitory cytokines ensued, including IL-10 and IL-4, which limit the strength of immune cell activation and expansion and negatively modulate inflammation. In addition, extracellular HMGB1 has been shown to be able to provoke inflammation, to regulate functions of macrophage and T lymphocytes, and to mediate immune function of DCs and Tregs. HMGB1, high mobility group box-1 protein; TNF-α, tumor necrosis factor-α.
